cis-2-Methyl-5-isopropylhexa-2,5-dienoyl-CoA (cpd08743) in ModelSEED biochemistry

formula C31H46N7O17P3S, charge -4, mass 914.0; SMILES C=C(C/C=C(/C)C(=O)SCCNC(=O)CCNC(=O)[C@H](O)C(C)(C)COP(=O)([O-])OP(=O)([O-])OC[C@H]1O[C@@H](n2cnc3c(N)ncnc32)[C@H](O)[C@@H]1OP(=O)([O-])[O-])C(C)C; InChIKey MPYXOYHSKAAPLW-NXIRUBHOSA-J

KEGG C11946; BiGG c2m26dcoa

Formed in:
- ATP + CoA + cis-2-Methyl-5-isopropylhexa-2,5-dienoic acid <=> PPi + AMP + cis-2-Methyl-5-isopropylhexa-2,5-dienoyl-CoA (rxn11668, EC 6.2.1.-)
Consumed in:
- Phosphate + AMP + cis-2-Methyl-5-isopropylhexa-2,5-dienoyl-CoA => ATP + CoA + cis-2-Methyl-5-isopropylhexa-2,5-dienoic acid (rxn04272, EC 6.2.1.-)
- H2O + cis-2-Methyl-5-isopropylhexa-2,5-dienoyl-CoA <=> 3-Hydroxy-2,6-dimethyl-5-methylene-heptanoyl-CoA (rxn04274, EC 4.2.1.17)